CSH2 (Homo sapiens): relations recorded in Comparative Toxicogenomics Database
Pathway Commons computed the links between genes from records about chemicals. Many just mean that two genes share a chemical or a treatment in the cited papers.

CSH2 has its expression controlled by NOG [PMID 27188386].
CSH2 is affected by 2,3,7,8-tetrachlorodibenzodioxine [PMID 21296121]; CGP 52608 [PMID 28238834]; Resveratrol [PMID 23557933]; aristolochic acid A [PMID 33212167]; beta-naphthoflavone [PMID 32858204]; cadmium dichloride [PMID 26314618]; colforsin daropate hydrochloride [PMID 37385477]; dorsomorphin [PMID 27188386]; fonofos [PMID 22847954]; irinotecan [PMID 18927307]; parathion [PMID 22847954]; terbufos [PMID 22847954]; trichostatin A [PMID 24935251]; valproic acid [PMID 24383497, 27188386, 29154799].
CSH2 is in a complex with RORA.